# Hippo Signaling
Organism: Homo sapiens
SIGNOR pathway: SIGNOR-HPP

The Hippo pathway controls organ size in diverse species by regulating cell proliferation, apoptosis, and stem cell self renewal. Actin cytoskeleton or cellular tension appears to be the master mediator that integrates and transmits upstream signals to the core Hippo signaling cascade.

Causal relations, from stimulus to outcome:
Cell-Cell_contact (stimulus) [extracellular] up-regulates CDH1 [receptor] (indirect).
  Evidence (PMID 24532814; Homo sapiens): Adherens junctions and the cadheriBeta-catenin complex have been found to activate the Hippo signaling pathway and inhibit cell growth. Cadherin-mediated stimulation of the Hippo signaling pathway requires cadherin ligation and the formation of a homophilic bond – consistent with a role in cell-cell contact – and works owing to phosphorylation of YAP by Lats and nuclear exclusion of YAP.

TJP2 (Tight junction protein 2) [receptor] down-regulates YAP1 [nuclear factor] by binding.
  Evidence (PMID 23829894; Homo sapiens): The Crumbs complex component AMOT co-localizes with MST1_ 2, LATS1_ 2 and YAP in a complex at the tight junction to control cell growth. Zona occludens-2 (ZO-2) in the tight junction, and a-catenin, b-catenin, or PTPN14 in the adherence junction, also bind to YAP_TAZ.

TJP2 [receptor] down-regulates WWTR1 [nuclear factor] by binding.
  Evidence (PMID 21808241; Homo sapiens): In addition, yap and taz interact with another tight junction protein zo-2, which was reported to increase nuclear localization of yap and tight-junction localization of taz.

NEDD4L (E3 ubiquitin-protein ligase NEDD4-like) up-regulates the activity of NF2 by ubiquitination at Lys396 (QITEEEAkLLAQKAA).
  Evidence (PMID 33058421; Homo sapiens): Merlin ubiquitination is mediated by the E3 ubiquitin ligase, NEDD4L, which requires a scaffold protein, AMOTL1, to approach Merlin. Several NF2-patient-derived Merlin mutations disrupt its binding to AMOTL1 and its regulation by the AMOTL1-NEDD4L apparatus. Lysine (K) 396 is the major ubiquitin conjugation residue. Disruption of Merlin ubiquitination by the K396R mutation or NEDD4L depletion diminishes its binding to Lats1 and inhibits Lats1 activation. These effects are also accompanied by loss of Merlin's anti-mitogenic and tumor suppressive properties. Thus, we propose that dephosphorylation and ubiquitination compose an intramolecular relay to activate Merlin functions in activating the Hippo pathway during growth control.

SAV1 (Protein salvador homolog 1) up-regulates the activity of STK3/4 (protein family) by binding.
  Evidence (PMID 19212654; Homo sapiens, HEK-293 cell): The human WW45 protein enhances MST1-mediated apoptosis in vivo In this model, hWW45 binds both MST1 and LATS through its coiled-coil domains and WW domains, respectively, and facilitates the phosphorylation of LATS by MST1. This model could explain the enhanced apoptotic efficacy of MST1 with the over-expression of hWW45 and the attenuated MST1-induced apoptosis with the down-regulation of endogenous hWW45.

AMOT/MPP5/INADL/LIN7C (complex: MPP5, PATJ, LIN7C) down-regulates YAP1 [nuclear factor] by binding.
  Evidence (PMID 21145499; Mus musculus): Because we found that multiple domains of taz/yap interacted with multiple components of the crumbs complex, which include pals1, lin7c, patj, and the crumbs regulator amot, we propose that this multifactoral interaction serves to ensure that assembly of the hippo pathway and efficient phosphorylation of taz/yap is coupled only by the assembly of the crumbs complex, rather than by any single component.

AMOT/MPP5/INADL/LIN7C (complex) down-regulates WWTR1 [nuclear factor] by binding.
  Evidence (PMID 21145499; Mus musculus): Because we found that multiple domains of taz/yap interacted with multiple components of the crumbs complex, which include pals1, lin7c, patj, and the crumbs regulator amot, we propose that this multifactoral interaction serves to ensure that assembly of the hippo pathway and efficient phosphorylation of taz/yap is coupled only by the assembly of the crumbs complex, rather than by any single component.

SCF-betaTRCP (complex: SKP1, CUL1, BTRC) destabilizes WWTR1 [nuclear factor] by ubiquitination.
  Evidence (PMID 23431053; Homo sapiens): Phosphorylation of YAP (S381) and TAZ (S311) by Lats1/2 primes subsequent phosphorylation events by casein kinase 1 (CK1d/e); this sequential phosphorylation results in recruitment of b-transducin repeat-containing proteins (b-TRCP; a subunit of the SCF ubiquitin E3 ligase) and consequently leads to degradation of YAP/TAZ

SCF-betaTRCP (complex) destabilizes YAP1 [nuclear factor] by ubiquitination.
  Evidence (PMID 23431053; Homo sapiens): This cascade of phosphorylation allows the binding of scfbetatrcp that promotes the ubiquitination and degradation of yap.

TAOK (protein family: TAOK1, TAOK3, TAOK2) up-regulates the activity of STK3/4 (protein family) by phosphorylation.
  Evidence (PMID 23431053; Homo sapiens): The thousand-and-one (TAO) amino acids kinase or TAOK1 – 3 has been shown to directly phosphorylate and activate Hpo or MST1/2.

14-3-3 (protein family: YWHAQ, YWHAB, SFN, YWHAG, YWHAE, YWHAZ, YWHAH) down-regulates YAP1 [nuclear factor] by binding.
  Evidence (PMID 12535517; Chlorocebus aethiops, COS cell): One protein that associates with 14-3-3 in an akt-dependent manner is shown here to be the yes-associated protein (yap), which is phosphorylated by akt at serine 127, leading to binding to 14-3-3. Akt promotes yap localization to the cytoplasm, resulting in loss from the nucleus where it functions as a coactivator of transcription factors including p73.

14-3-3 (protein family) down-regulates WWTR1 [nuclear factor] by binding.
  Evidence (PMID 21084559; Homo sapiens): Phosphorylation of yap ser127 and of the corresponding sites in yki and taz generates a protein-binding motif for the 14-3-3 family proteins, which, upon binding by a 14-3-3 protein, leads to their cytoplasmic retention.

CDH1 (Cadherin-1) [receptor] up-regulates CTNNA1 by binding.
  Evidence (PMID 24336504; Homo sapiens): Additionally, the E-cadherin associated protein _-catenin regulates YAP directly by sequestering YAP/14-3-3 complexes in the cytoplasm.

NF2 (Merlin) up-regulates the activity of LATS1/2 (protein family) by binding.
  Evidence (PMID 33058421; Homo sapiens): The Hippo pathway tumor suppressor Merlin/NF2 is known to be regulated by phosphorylation. Here, the E3 ubiquitin ligase NEDD4L is shown to promote Hippo pathway activation via ubiquitination of Merlin.

STK3/4 (protein family: STK4, STK3) up-regulates the activity of Mob1 (protein family) by phosphorylation.
  Evidence (PMID 23431053; Homo sapiens): Mob1, when phosphorylated by MST1/2, binds to the autoinhibitory motif in Lats1/2, which in turn leads to the phosphorylation of the Lats activation loop (Lats1 S909 and Lats2 S872) and thereby an increase of their kinase activity

YAP1 (Transcriptional coactivator YAP1) [nuclear factor] increases the expression of WWC1 by transcriptional regulation (indirect).
  Evidence (PMID 21233212; Homo sapiens, HEK-293 cell): We also found that KIBRA mRNA is induced by YAP overexpression in both murine and human cells, suggesting the evolutionary conservation of KIBRA as a transcriptional target of the Hippo signaling pathway. Thus, our study revealed a new connection between KIBRA and mammalian Hippo signaling.

YAP1 [nuclear factor] up-regulates the activity of TEAD (protein family) [nuclear factor] by binding.
  Evidence (PMID 23431053; Homo sapiens): YAP/TAZ do not contain intrinsic DNA-binding domains but instead bind to the promoters of target genes by interacting with DNA-binding transcription factors. YAP/TAZ mainly bind to the transcription factors TEAD1–4 to regulate genes involved in cell proliferation and cell death

YAP1 [nuclear factor] up-regulates Proliferation (phenotype) (indirect).
  Evidence (PMID 23075495; Homo sapiens): Yap and taz are two main downstream effectors of the hippo pathway, and they function as transcription co-activators to promote cell proliferation and inhibit apoptosis.

YAP1 [nuclear factor] down-regulates Apoptosis (phenotype) (indirect).
  Evidence (PMID 23075495; Homo sapiens): Yap and taz are two main downstream effectors of the hippo pathway, and they function as transcription co-activators to promote cell proliferation and inhibit apoptosis.

WWTR1 (WW domain-containing transcription regulator protein 1) [nuclear factor] down-regulates Apoptosis (phenotype) (indirect).
  Evidence (PMID 23075495; Homo sapiens): Yap and taz are two main downstream effectors of the hippo pathway, and they function as transcription co-activators to promote cell proliferation and inhibit apoptosis.

WWTR1 [nuclear factor] up-regulates Proliferation (phenotype) (indirect).
  Evidence (PMID 23075495; Homo sapiens): Yap and taz are two main downstream effectors of the hippo pathway, and they function as transcription co-activators to promote cell proliferation and inhibit apoptosis.

WWTR1 [nuclear factor] up-regulates the activity of TEAD (protein family) [nuclear factor] by binding.
  Evidence (PMID 23431053; Homo sapiens): YAP/TAZ do not contain intrinsic DNA-binding domains but instead bind to the promoters of target genes by interacting with DNA-binding transcription factors. YAP/TAZ mainly bind to the transcription factors TEAD1–4 to regulate genes involved in cell proliferation and cell death

CTNNA1 (Catenin alpha-1) down-regulates YAP1 [nuclear factor] by binding.
  Evidence (PMID 23431053; Homo sapiens): The trimeric complex of alfa-catenin, 14-3-3, and yap sequesters yap at ajs and prevents yap dephosphorylation/activation.

WWC1 (Protein KIBRA) up-regulates the activity of LATS1/2 (protein family) by binding.
  Evidence (PMID 21233212; Homo sapiens, HEK-293 cell): Here, we show that KIBRA associates with and activates Lats (large tumor suppressor) 1 and 2 kinases by stimulating their phosphorylation on the hydrophobic motif. KIBRA overexpression stimulates the phosphorylation of Yes-associated protein (YAP), the Hippo pathway effector.

Mob1 (protein family: MOB1B, MOB1A) up-regulates the activity of LATS1/2 (protein family) by binding.
  Evidence (PMID 21084559; Homo sapiens): Lats1/2 are activated by association with the highly homologous scaffold proteins mps one binder kinase activator-like 1a (mobkl1a) and 1b (mobkl1b), which are collectively referred to as mob1.

LATS1/2 (protein family: LATS1, LATS2) down-regulates the activity of YAP1 [nuclear factor] by phosphorylation at Ser127 (PQHVRAHsSPASLQL).
  Evidence (PMID 22658639; Homo sapiens): In response to high cell densities, activated LATS1/2 phosphorylates the WW-domain containing transcriptional co-activators YAP at Ser127 and TAZ at Ser89, promoting 14-3-3 binding and thereby inhibiting their translocation into the nucleus.

LATS1/2 (protein family) down-regulates the activity of WWTR1 [nuclear factor] by phosphorylation at Ser89 (AQHVRSHsSPASLQL).
  Evidence (PMID 22658639; Homo sapiens): In response to high cell densities, activated LATS1/2 phosphorylates the WW-domain containing transcriptional co-activators YAP at Ser127 and TAZ at Ser89, promoting 14-3-3 binding and thereby inhibiting their translocation into the nucleus.

Genes: BTRC, CDH1, CTNNA1, CUL1, LATS1, LATS2, LIN7C, MOB1A, MOB1B, NEDD4L, NF2, PALS1, PATJ, SAV1, SFN, SKP1, STK3, STK4, TAOK1, TAOK2, TAOK3, TEAD1, TEAD2, TEAD3, TEAD4, TJP2, WWC1, WWTR1, YAP1, YWHAB, YWHAE, YWHAG, YWHAH, YWHAQ, YWHAZ